galloylated catechin biosynthesis (MetaCyc pathway; reactions matched in BKMS-react)

- gallate 1-beta-glucosyltransferase (EC 2.4.1.136); cinnamate beta-D-glucosyltransferase (EC 2.4.1.177) [Arabidopsis thaliana UGT84A1, UGT84A3, UGT84A4]: UDP-glucose + gallate = UDP + 1-galloyl-beta-D-glucose
   note: natural substrates
   ids: KEGG R03297; MetaCyc GALLATE-1-BETA-GLUCOSYLTRANSFERASE-RXN; BRENDA BR44155
-  (EC 2.3.1): 1-O-galloyl-beta-D-glucose + (-)-epigallocatechin = (-)-epigallocatechin-3-O-gallate + D-glucopyranose
   note: natural substrates
   ids: MetaCyc RXN-15318
-  (EC 2.3.1): 1-O-galloyl-beta-D-glucose + (-)-epicatechin = (-)-epicatechin-3-O-gallate + D-glucopyranose
   note: natural substrates
   ids: MetaCyc RXN-15320
- no enzyme assigned: (-)-epigallocatechin-3-O-gallate = (-)-gallocatechin-3-O-gallate
   note: natural substrates
   ids: MetaCyc RXN-15319
Gene names in square brackets are Swiss-Prot proteins with that EC number.